Organism: Rattus norvegicus

Ligands in cell-cell communication lists:
- App (Amyloid-beta precursor protein): listed by ConnectomeDB2025; inferred from the human pair; PMID 22782894
- Cbln4: listed by ConnectomeDB2025; inferred from the human pair; PMID 24400119
- Draxin: listed by ConnectomeDB2025; PMID 29503192
- Ntn1 (Netrin-1): listed by ConnectomeDB2025; PMID 12810718, 22782894, 29503192, 8861902
- Ntn3: listed by ConnectomeDB2025; inferred from the human pair; PMID 10366627
- Ntn4: listed by ConnectomeDB2025; inferred from the human pair; PMID 17174565

Receptor: Dcc
Protein name: Netrin receptor DCC